Glycitein (cpd10235) in ModelSEED biochemistry

formula C16H11O5, charge -1, mass 284.0; SMILES COc1cc2c(=O)c(-c3ccc(O)cc3)coc2cc1[O-]; InChIKey DXYUAIFZCFRPTH-UHFFFAOYSA-M

Synonyms: 4-hydroxy-3-(4-hydroxyphenyl)-6-methoxy-chromen-7-one; 7,4'-Dihydroxy-6-methoxyisoflavone

KEGG C14536; MetaCyc CPD-7027

Formed in:
- NADP + (R)-dihydroglycitein <=> NADPH + 2 H+ + Glycitein (rxn59447)
Consumed in:
- Glycitein => 6-Hydroxydaidzein (rxn07531)
- UDP-glucose + Glycitein <=> UDP + Glycitin (rxn07532, EC 2.4.1.170)